Relations of Homo sapiens CES3 in HumanCyc, through Pathway Commons
These relations were computed from reaction records, so a cited paper may support only one of the underlying steps.

CES3 catalyses a step that precedes the step catalysed by SULT1C3; SULT1E1.
CES3 controls consumption of (-)-methyl jasmonate; carboxylic ester; methyl salicylate.
CES3 controls production of alcohol; carboxylic acid anion; jasmonate(1-); methanol; salicylate.